Relations of Homo sapiens GJA9 in Comparative Toxicogenomics Database, through Pathway Commons

GJA9 is affected by 8'-apo-beta,psi-caroten-8'-al [PMID 17034753]; Arsenic [PMID 25304211]; benzo[a]pyrene [PMID 22316170]; beta-carotene [PMID 17034753]; levonorgestrel [PMID 19074003]; paracetamol [PMID 26690555]; permethrin [PMID 37047231]; testosterone undecanoate [PMID 19074003].